Malathion: biotransformation pathway (enviPath, EAWAG-BBD)

Malathion is an organophosphate pesticide commonly used in the United States for controlling mosquito populations. The toxicity of malathion is low but acute exposure in high doses may cause a variety of symptoms including nausea, dizziness, or confusion. Malaoxon is a potent cholinesterase inhibitor that can be formed from malathion under certain conditions. Exposure to malaoxon can lead to complications in the central nervous system (Edwards, 2006. US Environmental Protection Agency - Prevention, Pesticides and Toxic Substances EPA 738-R-06-030). The predominant biodegradation pathway for malathion involves formation of mono- and diacid metabolites through carboxylesterase activity. Oxidative desulfurization and demethylation leads to complete mineralization. Other minor routes of metabolism include initial oxidation to remove sulfur and methyl groups ([http://www.ncbi.nlm.nih.gov/pubmed/402103|Laveglia and Dahm, 1977]). Pseudomonas aeruginosa AA112 is able to use malathion as a sole carbon source. [http://www.ncbi.nlm.nih.gov/pubmed/17896475|Abo-Amer (2007)] observed the formation of diethylsuccinate and succinate metabolites. The intermediate steps in this pathway have not been characterized. However, the reduction of -SH to -H (diethyl 2-mercaptosuccinate -> diethylsuccinate) may be abiotic ([http://www.ncbi.nlm.nih.gov/pubmed/12713326|Hebting et al., 2003]).

Transformation steps:
1. Malathion monocarboxylate (CCOC(=O)C(CC(=O)[O-])SP(=S)(OC)OC) => Ethanol (CCO); rule bt0024-2218 SMIRKS [#6:2]-[#8:1]-[#6:6](-[#1,#6:3])=[O:7]>>[H][#8]-[#6:2].[#8-:1]-[#6:6](-[#1,#6:3])=[O:7]
2. Malathion (CCOC(=O)CC(C(=O)OCC)SP(=S)(OC)OC) => CCOC(=O)CC(C(=O)OCC)SP(=S)([O-])OC; rule bt0361-4141 SMIRKS [#8:5][P:4]([#7,#8,#16:6])(=[#8,#16:7])[#8:1][#6,#15;A:3]>>[#8:1]([H])[P:4]([#8:5])([#7,#8,#16:6])=[#8,#16:7].[#8]([H])[#6,#15;A:3]
3. Malathion (CCOC(=O)CC(C(=O)OCC)SP(=S)(OC)OC) => Malaoxon (CCOC(=O)CC(C(=O)OCC)SP(=O)(OC)OC); rule bt0103-3648 SMIRKS [#8:4][P:2]([#8:6])([#8,#16:5])=S>>[#8:6][P:2]([#8:4])([#8,#16:5])=O
4. Malathion (CCOC(=O)CC(C(=O)OCC)SP(=S)(OC)OC) => Ethanol (CCO); rule bt0024-2218 SMIRKS [#6:2]-[#8:1]-[#6:6](-[#1,#6:3])=[O:7]>>[H][#8]-[#6:2].[#8-:1]-[#6:6](-[#1,#6:3])=[O:7]
5. Malathion (CCOC(=O)CC(C(=O)OCC)SP(=S)(OC)OC) => Diethyl malate (CCOC(=O)CC(C(=O)OCC)O)
6. Malathion dicarboxylate (COP(=S)(OC)SC(CC(=O)[O-])C(=O)[O-]) => Dimethyldithiophosphate (COP(=S)(OC)S); rule bt0259-3814 SMIRKS [H][#6:3](-[#1,#6:7])-[#16;v2:1]-[#1,#6,#15:2]>>[#1,#6:7]-[#6:3]=O.[H][#16;v2:1]-[#1,#6,#15:2]
7. Malaoxon (CCOC(=O)CC(C(=O)OCC)SP(=O)(OC)OC) => S-(Diethylsuccinyl)-O-methylphosphorothioate (CCOC(=O)CC(C(=O)OCC)SP(=O)([O-])OC); rule bt0361-4141 SMIRKS [#8:5][P:4]([#7,#8,#16:6])(=[#8,#16:7])[#8:1][#6,#15;A:3]>>[#8:1]([H])[P:4]([#8:5])([#7,#8,#16:6])=[#8,#16:7].[#8]([H])[#6,#15;A:3]
8. Dimethyldithiophosphate (COP(=S)(OC)S) => Dimethylthiophosphate (COP(=S)([O-])OC)
9. S-(Diethylsuccinyl)-O-methylphosphorothioate (CCOC(=O)CC(C(=O)OCC)SP(=O)([O-])OC) => S-(Diethylsuccinyl)-phosphorothioate (CCOC(=O)CC(C(=O)OCC)SP(=O)([O-])[O-]); rule bt0361-4141 SMIRKS [#8:5][P:4]([#7,#8,#16:6])(=[#8,#16:7])[#8:1][#6,#15;A:3]>>[#8:1]([H])[P:4]([#8:5])([#7,#8,#16:6])=[#8,#16:7].[#8]([H])[#6,#15;A:3]
10. Dimethylthiophosphate (COP(=S)([O-])OC) => Methylthiophosphate (COP(=S)([O-])[O-]); rule bt0361-4141 SMIRKS [#8:5][P:4]([#7,#8,#16:6])(=[#8,#16:7])[#8:1][#6,#15;A:3]>>[#8:1]([H])[P:4]([#8:5])([#7,#8,#16:6])=[#8,#16:7].[#8]([H])[#6,#15;A:3]
11. Dimethylthiophosphate (COP(=S)([O-])OC) => Dimethylphosphate (COP(=O)([O-])OC); rule bt0103-3648 SMIRKS [#8:4][P:2]([#8:6])([#8,#16:5])=S>>[#8:6][P:2]([#8:4])([#8,#16:5])=O
12. S-(Diethylsuccinyl)-phosphorothioate (CCOC(=O)CC(C(=O)OCC)SP(=O)([O-])[O-]) => Diethyl 2-mercaptosuccinate (CCOC(=O)CC(C(=O)OCC)S); rule bt0432-4254 SMIRKS [#6,#7,#8,#16:4][P:2]([#9,#16,#17,#35,#53:1])([#6,#8:5])=[#8,#16:6]>>[#8]([H])[P:2]([#6,#7,#8,#16:5])([#6,#8:4])=[#8,#16:6].[#9,#16,#17,#35,#53:1]
13. Methylthiophosphate (COP(=S)([O-])[O-]) => Thiophosphate ([O-]P(=S)([O-])[O-]); rule bt0361-4141 SMIRKS [#8:5][P:4]([#7,#8,#16:6])(=[#8,#16:7])[#8:1][#6,#15;A:3]>>[#8:1]([H])[P:4]([#8:5])([#7,#8,#16:6])=[#8,#16:7].[#8]([H])[#6,#15;A:3]
14. Dimethylphosphate (COP(=O)([O-])OC) => Methylphosphate (COP(=O)([O-])[O-]); rule bt0361-4141 SMIRKS [#8:5][P:4]([#7,#8,#16:6])(=[#8,#16:7])[#8:1][#6,#15;A:3]>>[#8:1]([H])[P:4]([#8:5])([#7,#8,#16:6])=[#8,#16:7].[#8]([H])[#6,#15;A:3]
15. Diethyl 2-mercaptosuccinate (CCOC(=O)CC(C(=O)OCC)S) => Diethyl succinate (CCOC(=O)CCC(=O)OCC); rule bt0435-4212 SMIRKS [H:6][C:1]([#6:4])([#16;H1v2])[#1,#6:5]>>[H:6][C:1]([H])([#6:4])[#1,#6:5]
16. Thiophosphate ([O-]P(=S)([O-])[O-]) => Phosphate (O=P([O-])([O-])[O-]); rule bt0103-3648 SMIRKS [#8:4][P:2]([#8:6])([#8,#16:5])=S>>[#8:6][P:2]([#8:4])([#8,#16:5])=O
17. Methylphosphate (COP(=O)([O-])[O-]) => Phosphate (O=P([O-])([O-])[O-]); rule bt0361-4141 SMIRKS [#8:5][P:4]([#7,#8,#16:6])(=[#8,#16:7])[#8:1][#6,#15;A:3]>>[#8:1]([H])[P:4]([#8:5])([#7,#8,#16:6])=[#8,#16:7].[#8]([H])[#6,#15;A:3]
18. Diethyl succinate (CCOC(=O)CCC(=O)OCC) => Ethyl succinate (CCOC(=O)CCC(=O)[O-]); rule bt0024-2218 SMIRKS [#6:2]-[#8:1]-[#6:6](-[#1,#6:3])=[O:7]>>[H][#8]-[#6:2].[#8-:1]-[#6:6](-[#1,#6:3])=[O:7]
19. Ethyl succinate (CCOC(=O)CCC(=O)[O-]) => Succinate (C(CC(=O)[O-])C(=O)[O-]); rule bt0024-2218 SMIRKS [#6:2]-[#8:1]-[#6:6](-[#1,#6:3])=[O:7]>>[H][#8]-[#6:2].[#8-:1]-[#6:6](-[#1,#6:3])=[O:7]